Pathway figure: Interaction map and annotation enrichment of the newly synthesized mazEF-related proteins
Paper: Stress-Induced MazF-Mediated Proteins in Escherichia coli. Akanksha Nigam, et al. mBio. 2019 Mar-Apr;10(2):e00340-19. PMC6437054, FIG 1
Automatic matches of the figure's words to Homo sapiens gene names (unchecked): CLPX, RHO, TRB

Caption: Interaction map and annotation enrichment of the newly synthesized mazEF-related proteins. String software was used to analyze the interactions. The nodes are colors based on the enriched annotations as detailed here. For Gene Ontology Biological Process (GOBP) identifier (ID) 0043335, the pathway was protein unfolding, the gene count was 4, the FDR was 3.19e–05, and the color is blue. For GOBP ID 0006950, the pathway was response to stress, the gene count was 16, the FDR was 0.00567, and the color is red. For GOBP ID 0019538, the pathway was protein metabolic process, the gene count was 14, the FDR was 0.015, and the color is green. For GOBP ID 0006457, the pathway was protein folding, the gene count was 5, the FDR was 0.0324, and the color is light green. For KEGG ID 03018, the pathway was RNA degradation, the gene count was 3, the FDR was 0.0445, and the color is yellow. For InterPro ID IPR003959, the pathway was ATPase with the AAA-type core, the gene count was 5, the FDR was 9.23e–06, and the color is pink.
